DLD (Homo sapiens): relations recorded in Recon X
Pathway Commons derived these pairs by rule from the database's reactions. Any PMIDs belong to those reactions, and may not test the pair.

DLD catalyses a step that follows the step catalysed by ABAT [PMID 1542694, 7721088, 10407778, 15304357]; ABCD1 [PMID 14598172, 15263083, 16511074]; ACAA2 [PMID 1429740, 1542694, 2188967, 2914958, 3174635, 4721607 and 26 more]; ACADM [PMID 9665099, 11013238]; ACADS [PMID 9665099, 11013238]; ACAT1 [PMID 676035, 1429740, 1542694, 2188967, 2365818, 2914958 and 19 more]; ACO1 [PMID 1542694, 8087205]; ACO2 [PMID 1542694, 8087205, 10419470, 15263083, 16511074, 17244191 and 1 more]; ACOT2 [PMID 1429740, 1542694, 2188967, 2365818, 2914958, 3174635 and 30 more]; ACOT7 [PMID 1429740, 1542694, 2365818, 2914958, 3718468, 9153233 and 12 more]; ACOX1 [PMID 7649996, 7775433, 9665099, 9862787, 10407780, 10709654 and 5 more]; ACSL1 [PMID 1429740, 1542694, 2914958, 9784915, 10479480, 10675551 and 3 more]; ACSL3 [PMID 1429740, 1542694, 2914958, 9784915, 10479480, 10675551 and 3 more]; ACSL4 [PMID 1429740, 1542694, 2914958, 9784915, 10479480, 10675551 and 3 more]; ACSL5 [PMID 1429740, 1542694, 2914958, 9784915, 10479480, 10675551 and 3 more]; ADH1A [PMID 1429740, 1542694, 2914958, 12372595, 16436377]; ADH1B [PMID 1429740, 1542694, 2914958, 12372595, 16436377]; ADH1C [PMID 1429740, 1542694, 2914958, 12372595, 16436377]; ADH4 [PMID 1429740, 1542694, 2914958, 12372595, 16436377]; ADH5 [PMID 1429740, 1542694, 2914958, 12372595, 16436377]; ADH6 [PMID 1429740, 1542694, 2914958, 12372595, 16436377]; ADH7 [PMID 1429740, 1542694, 2914958, 12372595, 16436377]; AGXT2 [PMID 2158891, 9038835, 9783918, 12372595, 12651851, 15240345 and 4 more]; ALAS1 [PMID 1429740, 1542694, 1939222, 2095458, 2188967, 2263504 and 19 more]; ALAS2 [PMID 1429740, 1542694, 1939222, 2095458, 2188967, 2263504 and 19 more].
DLD catalyses a step that follows the step catalysed by ALDH4A1 [PMID 454616, 1542694, 2088925, 12372595, 15663181, 16436377]; BCAT2 [PMID 1429740, 1542694, 2188967, 2365818, 2914958, 6933702 and 9 more]; BCKDHB [PMID 1542694, 2699399, 9665099, 12372595, 15355973, 16436377]; CPT2 [PMID 1429740, 1528846, 1542694, 2365818, 2914958, 3718468 and 3 more]; CRAT [PMID 1429740, 1542694, 2365818, 2914958, 3718468, 3759988 and 5 more]; CS [PMID 106132, 1429740, 1542694, 2188967, 2914958, 3174635 and 24 more]; CYP24A1 [PMID 9665099, 11012668, 11013238]; ECHS1 [PMID 1429740, 1542694, 2914958, 8188708, 11580916, 12372595 and 1 more]; ENPP1 [PMID 1121274, 1429740, 1542694, 1679347, 2914958, 3194209 and 4 more]; ENTPD1 [PMID 1429740, 1542694, 2914958, 7592562, 9665099, 11013238 and 10 more]; ENTPD3 [PMID 1429740, 1542694, 2914958, 7592562, 9665099, 11013238 and 10 more]; ENTPD8 [PMID 1429740, 1542694, 2914958, 7592562, 9665099, 11013238 and 10 more]; ETNPPL [PMID 9038835, 9783918, 12372595, 15240345, 15355973, 16436377]; FASN [PMID 1542694, 2365818, 3718468, 4424886, 4441366, 5099217 and 7 more]; GCAT [PMID 1429740, 1542694, 2263504, 2365818, 2914958, 3718468 and 5 more]; GLUD2 [PMID 1542694, 3368458, 12324473]; GLYAT [PMID 657530, 931988, 1429740, 1542694, 2188967, 2365818 and 24 more]; GOT2 [PMID 754189, 1542694, 1973834, 3346220, 4052435, 6930651 and 7 more]; GPX4 [PMID 9665099, 11013238, 12427732]; HADHB [PMID 1429740, 1542694, 2188967, 2914958, 3174635, 7649996 and 25 more]; HMGCS2 [PMID 1429740, 1542694, 2188967, 2365818, 2914958, 3174635 and 17 more]; IDH1 [PMID 1542694, 9866202, 16489927]; IDH2 [PMID 1542694, 8187868, 9866202, 11278619, 12207025, 12234803 and 9 more]; IDH3A [PMID 1542694, 4336621, 10601238, 11477096, 14555658, 16737955 and 8 more]; IDH3B [PMID 1542694, 4336621, 10601238, 11477096, 14555658, 16737955 and 8 more].
DLD catalyses a step that follows the step catalysed by IDH3G [PMID 1542694, 4336621, 10601238, 11477096, 14555658, 16737955 and 8 more]; LDHA [PMID 9927705, 12372595, 15987839, 16436377]; MAN1C1 [PMID 319948, 894284, 1542694, 3003502, 4436326, 5114531]; MCAT [PMID 1429740, 1542694, 2188967, 2914958, 3174635, 7918575 and 13 more]; MCCC1 [PMID 1429740, 1542694, 2914958, 7059658, 12372595, 16436377]; MCCC2 [PMID 1429740, 1542694, 2914958, 7059658, 12372595, 16436377]; ME1 [PMID 1993674, 12372595, 16436377]; ME2 [PMID 1993674, 7757881, 12121650, 12372595, 12651851, 12962632 and 6 more]; ME3 [PMID 1993674, 7818469, 12372595, 12651851, 14596586, 16436377 and 5 more]; MTHFD1 [PMID 12937168, 15355973]; MTHFD1L [PMID 12937168, 15355973]; NAGS [PMID 1429740, 1542694, 2188967, 2365818, 2914958, 3174635 and 20 more]; OAT [PMID 1542694, 1737786, 6819292, 9514741, 24495017, 25210035 and 2 more]; PANK1 [PMID 1121274, 1429740, 1542694, 1679347, 2914958, 3194209 and 4 more]; PANK2 [PMID 1121274, 1429740, 1542694, 1679347, 2914958, 3194209 and 4 more]; PANK3 [PMID 1121274, 1429740, 1542694, 1679347, 2914958, 3194209 and 4 more]; PANK4 [PMID 1121274, 1429740, 1542694, 1679347, 2914958, 3194209 and 4 more]; PIPOX [PMID 10444331, 15355973]; PRDX3 [PMID 9665099, 11013238, 12427732]; QDPR [PMID 15263083, 16511074]; SARDH [PMID 10444331, 15355973]; SCD [PMID 1429740, 1542694, 2914958, 8076640, 9620315, 12372595 and 2 more]; SCD5 [PMID 1429740, 1542694, 2914958, 8076640, 9620315, 12372595 and 2 more]; SCP2 [PMID 1429740, 1542694, 2914958, 10706581, 12372595, 16436377]; SDS [PMID 34392, 1429740, 1542694, 2914958, 3718468, 6151837 and 5 more].
DLD catalyses a step that follows the step catalysed by SHMT2 [PMID 627563, 8505317, 8611185, 9038835, 15355973]; SLC25A11 [PMID 1542694, 14598172]; SLC25A16 [PMID 1429740, 1542694, 2188967, 2914958, 3174635, 7918575 and 16 more]; SLC25A21 [PMID 1542694, 2188967, 9727038, 11083877, 11752427, 15946682]; SLC27A5 [PMID 10676873, 15355973]; SOD2 [PMID 9376114, 9665099, 11013238, 12649272]; SPR [PMID 1429740, 1542694, 1735445, 1988962, 2355017, 2914958 and 4 more]; SUCLA2 [PMID 1429740, 1542694, 2188967, 2914958, 3174635, 7918575 and 22 more]; SUCLG1 [PMID 1429740, 1542694, 2188967, 2914958, 3174635, 7918575 and 23 more]; SUCLG2 [PMID 1429740, 1542694, 2188967, 2914958, 3174635, 7918575 and 22 more]; TAT [PMID 1542694, 1973834]; TST [PMID 1953758, 9070219, 9665099, 11013238]; TUBA8 [PMID 1429740, 1542694, 2914958, 8188708, 11580916, 12372595 and 1 more].
DLD catalyses a step that precedes the step catalysed by ACAA2 [PMID 1429740, 2914958, 3174635, 4721607, 7649996, 7775433 and 15 more]; ACACB [PMID 10677481, 12372595, 16436377]; ACAD8 [PMID 1429740, 2365818, 2914958, 11013134]; ACADM [PMID 1429740, 2914958, 11013134]; ACADSB [PMID 1429740, 2914958, 9621512, 11013134]; ACAT1 [PMID 676035, 3174635, 9045657, 12372595, 16049940, 16436377 and 2 more]; ACO2 [PMID 10419470, 15263083, 16511074, 17244191, 17244192]; ADH1A [PMID 12372595, 16436377]; ADH1B [PMID 12372595, 16436377]; ADH1C [PMID 12372595, 16436377]; ADH4 [PMID 12372595, 16436377]; ADH5 [PMID 12372595, 16436377]; ADH6 [PMID 12372595, 16436377]; ADH7 [PMID 12372595, 16436377]; ALAS1 [PMID 1542694, 1939222, 2263504, 8076640, 15355973, 16121195 and 2 more]; ALAS2 [PMID 1542694, 1939222, 2263504, 8076640, 15355973, 16121195 and 2 more]; BCKDHB [PMID 1429740, 2699399, 2914958, 9665099, 15355973]; CAT [PMID 1657986, 3755525, 9665099, 11013238]; COASY [PMID 175068, 2893372, 3886433, 4347313, 7248316, 15355973 and 1 more]; CPS1 [PMID 10347186, 12853138, 15355973]; CRAT [PMID 3759988, 12372595, 16436377]; CS [PMID 3174635, 6824331, 9045657, 9792662, 9809442, 9933076 and 7 more]; DBI [PMID 1429740, 2914958, 8001684, 11859412, 16908521, 20511713]; ENPP1 [PMID 1121274, 1679347, 3194209, 6378901, 8241273, 12372595 and 1 more]; ENTPD1 [PMID 1542694, 3081514, 7592562, 15355973].
DLD catalyses a step that precedes the step catalysed by ENTPD3 [PMID 1542694, 3081514, 7592562, 15355973]; ENTPD8 [PMID 1542694, 3081514, 7592562, 15355973]; GCAT [PMID 1542694, 2263504, 10712613, 12372595, 15355973, 16436377]; GCDH [PMID 2188967, 9727038, 11752427, 15274622, 15946682, 18775954]; GLUD2 [PMID 3368458, 12324473, 15355973]; GLYAT [PMID 657530, 1429740, 2914958, 3707752, 10079066, 10903396 and 2 more]; GPX4 [PMID 9665099, 11013238, 12427732]; HADHB [PMID 1429740, 2914958, 7649996, 7775433, 7923814, 9469587 and 10 more]; HIBCH [PMID 3888072, 15355973]; HMGCS2 [PMID 3174635, 7893153, 9045657, 11479731, 12372595, 16049940 and 1 more]; IVD [PMID 1429740, 2365818, 2914958, 7640268, 9214289]; LEFTY1 [PMID 1429740, 2914958, 3597357, 9214289]; MMUT [PMID 1542694, 8990001]; MTHFD1 [PMID 8218174, 12937168, 15355973]; MTHFD1L [PMID 8218174, 12937168, 15355973]; MTHFD2 [PMID 8218174, 12937168, 15355973]; NAGS [PMID 3174635, 7126172, 8898873, 9045657, 12372595, 12459178 and 4 more]; OXCT1 [PMID 1542694, 8076640, 8751852, 10964512, 11756565, 30929736 and 1 more]; OXCT2 [PMID 1542694, 8076640, 8751852, 10964512, 11756565, 30929736 and 1 more]; PANK1 [PMID 1121274, 1679347, 3194209, 6378901, 8241273, 12372595 and 1 more]; PANK2 [PMID 1121274, 1679347, 3194209, 6378901, 8241273, 12372595 and 1 more]; PANK3 [PMID 1121274, 1679347, 3194209, 6378901, 8241273, 12372595 and 1 more]; PANK4 [PMID 1121274, 1679347, 3194209, 6378901, 8241273, 12372595 and 1 more]; PRDX3 [PMID 9665099, 11013238, 12427732]; PYCR1 [PMID 1429740, 2914958, 3597357, 9214289].
DLD catalyses a step that precedes the step catalysed by PYCR2 [PMID 1429740, 2914958, 3597357, 9214289]; PYCR3 [PMID 1429740, 2914958, 3597357, 9214289]; QDPR [PMID 15263083, 16511074]; SCD [PMID 1542694, 8076640, 9620315, 15355973]; SCD5 [PMID 1542694, 8076640, 9620315, 15355973]; SDS [PMID 34392, 6151837, 7696329, 11322891, 12372595, 12545200 and 2 more]; SHMT2 [PMID 8505317, 8611185, 9038835, 15355973]; SLC27A5 [PMID 10676873, 15355973]; SUCLA2 [PMID 1542694, 8076640, 9765290, 9765291, 10727444, 11477096 and 7 more]; SUCLG1 [PMID 1542694, 8076640, 9765290, 9765291, 10727444, 11477096 and 8 more]; SUCLG2 [PMID 1542694, 8076640, 9765290, 9765291, 10727444, 11477096 and 7 more]; TST [PMID 1953758, 9070219, 9665099, 11013238].
DLD controls consumption of (6S)-5,6,7,8-tetrahydrofolate(2-) [PMID 15355973]; 2-oxoadipate(2-) [PMID 2188967, 9727038, 11752427, 15946682]; 2-oxoglutarate(2-) [PMID 1542694, 11477096, 24495017, 25210035, 28435050, 35272141]; 3-methyl-2-oxobutanoate [PMID 1429740, 2188967, 2365818, 2914958, 7918575, 10745006 and 2 more]; 3-methyl-2-oxovalerate [PMID 1429740, 2188967, 2914958, 7918575, 10745006, 11839747 and 1 more]; 4-methyl-2-oxopentanoate [PMID 1429740, 2188967, 2365818, 2914958, 7918575, 10745006 and 2 more]; S(8)-aminomethyldihydrolipoylprotein [PMID 15355973]; cis-aconitate(3-) [PMID 15263083, 16511074]; citrate(3-) [PMID 15263083, 16511074]; coenzyme A(4-) [PMID 1429740, 1542694, 2188967, 2365818, 2914958, 3174635 and 16 more]; dihydrolipoamide [PMID 15355973]; dihydrolipoylprotein [PMID 15355973]; glycine [PMID 15355973]; hydrogen peroxide [PMID 9665099, 11013238]; hypothiocyanous acid [PMID 9665099, 11013238]; lipoamide [PMID 15355973]; lipoylprotein [PMID 15355973]; pyruvate [PMID 12372595, 12651851, 16436377, 21908116]; thiocyanate [PMID 9665099, 11013238].
DLD controls production of (6R)-5,10-methylenetetrahydrofolate(2-) [PMID 15355973]; 2-methylbutanoyl-CoA(4-) [PMID 1429740, 2914958, 9621512]; S(8)-aminomethyldihydrolipoylprotein [PMID 15355973]; acetyl-CoA(4-) [PMID 3174635, 9045657, 12372595, 16049940, 16436377]; ammonium [PMID 15355973]; cis-aconitate(3-) [PMID 15263083, 16511074]; citrate(3-) [PMID 15263083, 16511074]; dihydrolipoamide [PMID 15355973]; dihydrolipoylprotein [PMID 15355973]; glutaryl-CoA(5-) [PMID 2188967, 9727038, 11752427, 15946682]; glycine [PMID 15355973]; hydrogen peroxide [PMID 9665099, 11013238]; hypothiocyanous acid [PMID 9665099, 11013238]; isobutyryl-CoA(4-) [PMID 1429740, 2188967, 2365818, 2914958, 7918575, 10745006 and 2 more]; isovaleryl-CoA(4-) [PMID 1429740, 2188967, 2365818, 2914958, 7918575, 10745006 and 2 more]; lipoamide [PMID 15355973]; lipoylprotein [PMID 15355973]; succinyl-CoA(5-) [PMID 1542694, 8076640, 11477096, 30929736, 33684457]; thiocyanate [PMID 9665099, 11013238].
DLD is in a complex with AMT; BCKDHA [PMID 3593587, 10745006, 14681455, 17329260]; BCKDHB [PMID 3593587, 10745006, 14681455, 17329260]; DBT [PMID 3593587, 10745006, 14681455, 17329260]; DLST [PMID 29211711]; GCSH; GLDC; OGDH [PMID 29211711]; PDHA1 [PMID 14681455, 19081061, 19240034, 24534072, 29608861]; PDHA2 [PMID 14681455, 16436377, 19081061, 19240034, 24534072, 29608861]; PDHB [PMID 14681455, 16436377, 19081061, 19240034, 24534072, 29608861]; PDHX [PMID 14681455, 16436377, 19081061, 19240034, 24534072, 29608861].